Propanoate metabolism

ModelSEED model template for fungi. Each reaction is followed by the functional roles that bring it into a model.

H+ + Malonyl-CoA <=> CO2 + Acetyl-CoA (rxn00174; conditional)
Acetyl-CoA + Malonate <=> Acetate + Malonyl-CoA (rxn00534; conditional)
Acetate + Acetoacetyl-CoA => Acetyl-CoA + Acetoacetate (rxn00990; conditional)
  requires: Acetyl-CoA:acetoacetyl-CoA transferase, alpha subunit (EC 2.8.3.8) AND Acetyl-CoA:acetoacetyl-CoA transferase, beta subunit (EC 2.8.3.8)
H+ + Acetoacetate => CO2 + Acetone (rxn00995; conditional)
  requires: Acetoacetate decarboxylase (EC 4.1.1.4)
NADPH + H+ + Acetone => NADP + 2-Propanol (rxn01130; conditional)
  requires: Acetoacetate decarboxylase (EC 4.1.1.4) OR isopropanol dehydrogenase (NADP+) (EC 1.1.1.80)
ATP + CoA + Succinate <=> ADP + Phosphate + Succinyl-CoA (rxn00285; conditional)
  requires: Succinyl-CoA ligase [ADP-forming] alpha chain (EC 6.2.1.5) AND Succinyl-CoA ligase [ADP-forming] beta chain (EC 6.2.1.5)
CoA + Succinate + GTP <=> Phosphate + GDP + Succinyl-CoA (rxn00306; conditional)
  requires: Succinyl-CoA ligase [GDP-forming] beta chain (EC 6.2.1.4) OR Succinyl-CoA ligase [GDP-forming] alpha chain (EC 6.2.1.4)
Methylisocitrate <=> Pyruvate + Succinate (rxn00289; conditional)
  requires: Methylisocitrate lyase (EC 4.1.3.30)
Pyruvate + Malonyl-CoA <=> Acetyl-CoA + Oxaloacetate (rxn00258; conditional)
H2O + Oxaloacetate + Propionyl-CoA => CoA + H+ + 2-Methylcitrate (rxn00679; conditional)
  requires: 2-methylcitrate synthase (EC 2.3.3.5)
Phosphate + Propionyl-CoA <=> CoA + Propionyl phosphate (rxn00670; conditional)
  requires: Phosphate acetyltransferase (EC 2.3.1.8)
ATP + Propionate <=> ADP + Propionyl phosphate (rxn00985; conditional)
  requires: Propionate kinase (EC 2.7.2.15) OR Propionate kinase, propanediol utilization (EC 2.7.2.1) OR Acetate kinase (EC 2.7.2.1) OR propionate kinase (EC 2.7.2.15)
H+ + D-methylmalonyl-CoA => CO2 + Propionyl-CoA (rxn00672; conditional)
  requires: Methylmalonyl-CoA decarboxylase, beta chain (EC 4.1.1.41) OR Methylmalonyl-CoA decarboxylase (EC 4.1.1.41) OR Methylmalonyl-CoA decarboxylase, alpha chain (EC 4.1.1.41)
ATP + CoA + Propionate <=> ADP + Phosphate + Propionyl-CoA (rxn00669; conditional)
  requires: (Acetyl-coenzyme A synthetase (EC 6.2.1.1) AND Propionate--CoA ligase (EC 6.2.1.17)) OR (Acetyl-CoA synthetase (ADP-forming) alpha chain (EC 6.2.1.13) AND Acetyl-CoA synthetase (ADP-forming) beta chain (EC 6.2.1.13))
Pyruvate + D-methylmalonyl-CoA <=> Oxaloacetate + Propionyl-CoA (rxn00678; conditional)
Propionate + Lactoyl-CoA <=> Propionyl-CoA + L-Lactate (rxn01056; conditional)
CoA + 2-Oxobutyrate <=> Formate + Propionyl-CoA (rxn04794; conditional)
  requires: Pyruvate formate-lyase (EC 2.3.1.54) OR 2-ketobutyrate formate-lyase (EC 2.3.1.-)
NAD + CoA + Propanal <=> NADH + H+ + Propionyl-CoA (rxn09944; conditional)
  requires: CoA-acylating propionaldehyde dehydrogenase
CoA + Propionyladenylate => AMP + H+ + Propionyl-CoA (rxn00675; conditional)
  requires: Acetyl-coenzyme A synthetase (EC 6.2.1.1)
H2O + 1-Aminocyclopropane-1-carboxylate <=> NH3 + 2-Oxobutyrate (rxn00738; conditional)
NAD + 2-Hydroxybutyrate <=> NADH + H+ + 2-Oxobutyrate (rxn00741; conditional)
  requires: L-lactate dehydrogenase (EC 1.1.1.27)
Glycerone-phosphate => Phosphate + 2-Oxopropanal (rxn00748; conditional)
  requires: Methylglyoxal synthase (EC 4.2.3.3)
NADPH + H+ + 2-Oxopropanal <=> NADP + Acetol (rxn01832; gapfilling)
PPi + Propionyladenylate => ATP + H+ + Propionate (rxn00986; conditional)
  requires: Acetyl-coenzyme A synthetase (EC 6.2.1.1)
NAD + 1,2-Propanediol <=> NADH + H+ + L-Lactaldehyde (rxn01615; conditional)
  requires: Lactaldehyde reductase (EC 1.1.1.77) OR lactaldehyde reductase (EC 1.1.1.77)
1,2-Propanediol => H2O + Propanal (rxn01709; conditional)
  requires: Propanediol dehydratase large subunit (EC 4.2.1.28) OR Propanediol dehydratase small subunit (EC 4.2.1.28) OR Propanediol dehydratase medium subunit (EC 4.2.1.28)
NADH + H+ + Propanal <=> NAD + Optal (rxn01710; conditional)
  requires: 1,3-propanediol dehydrogenase (EC 1.1.1.202)
H2O + D-methylmalonyl-CoA <=> CoA + H+ + Methylmalonate (rxn01995; conditional)
Lactoyl-CoA <=> H2O + Acrylyl-CoA (rxn02123; conditional)
beta-Alanyl-CoA <=> NH3 + Acrylyl-CoA (rxn02182; conditional)
3-Hydroxypropanoyl-CoA <=> H2O + Acrylyl-CoA (rxn02181; conditional)
  requires: Enoyl-CoA hydratase (EC 4.2.1.17)
NAD + CoA + 3-Oxo-2-methylpropanoate <=> NADH + H+ + L-methylmalonyl-CoA (rxn02424; conditional)
2-Methylcitrate <=> H2O + cis-2-Methylaconitate (rxn03060; conditional)
  requires: 2-methylcitrate dehydratase (EC 4.2.1.79) OR 2-methylcitrate dehydratase FeS dependent (EC 4.2.1.79)
Methylisocitrate <=> H2O + cis-2-Methylaconitate (rxn03061; conditional)
  requires: 2-methylisocitrate dehydratase (EC 4.2.1.99)
NADPH + H+ + 3-Oxopropionyl-CoA <=> NADP + 3-Hydroxypropanoyl-CoA (rxn03368; gapfilling)
CoA + H+ + Hydracrylic acid <=> H2O + 3-Hydroxypropanoyl-CoA (rxn02261; conditional)
  requires: 3-hydroxyisobutyryl-CoA hydrolase (EC 3.1.2.4)
NAD + Hydracrylic acid <=> NADH + H+ + 3-Oxopropanoate (rxn01174; conditional)
  requires: 3-hydroxypropionate dehydrogenase (EC 1.1.1.59)
NAD + CoA + 3-Oxopropanoate <=> NADH + CO2 + Acetyl-CoA (rxn00501; conditional)
  requires: Methylmalonate-semialdehyde dehydrogenase [inositol] (EC 1.2.1.27) OR Methylmalonate-semialdehyde dehydrogenase (EC 1.2.1.27)
NADP + CoA + 3-Oxopropanoate <=> NADPH + CO2 + Acetyl-CoA (rxn00502; conditional)
NADP + CoA + 3-Oxopropanoate <=> NADPH + H+ + Malonyl-CoA (rxn00532; conditional)
L-Alanine + 3-Oxopropanoate <=> Pyruvate + beta-Alanine (rxn00656; conditional)
  requires: Omega-amino acid--pyruvate aminotransferase (EC 2.6.1.18)
2-Oxoglutarate + beta-Alanine <=> L-Glutamate + 3-Oxopropanoate (rxn00657; conditional)
3-Oxopropanoate <=> H2O + Propynoate (rxn01177; conditional)